Ifi211 (MGI:MGI:3041120)
GO-CAM causal activity model. Organism: Mus musculus.

Other statements:
- Ifi211 (located in nuclear periphery) [PMID 19158679]
- Ifi211 (located in nuclear speck) [PMID 19158679]
- Ifi211 (located in nucleus) [PMID 19158679]